Organism: Homo sapiens
Source: HumanCyc 17.1

Reactions in order:
1. 3-phospho-D-glycerate + NAD+ <=> H+ + 3-phospho-hydroxypyruvate + NADH (EC 1.1.1.95)
   enzyme: D-3-phosphoglycerate dehydrogenase, encoded by PHGDH
   enzyme: phosphoglycerate dehydrogenase like 1, gene not recorded
2. L-glutamate + 3-phospho-hydroxypyruvate <=> 3-phospho-L-serine + 2-oxoglutarate (EC 2.6.1.52)
   enzyme: Phosphoserine aminotransferase, encoded by PSAT1
3. 3-phospho-L-serine + H2O => L-serine + phosphate (EC 3.1.3.3)
   enzyme: L-3-phosphoserine phosphatase, encoded by PSPH
   enzyme: L-3-phosphoserine phosphatase homolog, gene not recorded

Genes (4): PHGDH, PSAT1, PSPH, VPS29

This is the pathway serine biosynthesis

Identifier: SERSYN-PWY
Pathway class: L-serine Biosynthesis
Evidence: computational, experimental

Summary:
About This Pathway Serine biosynthesis is a major metabolic pathway. Its end product, L-serine, is not only used in protein synthesis, but also as a precursor for the biosynthesis of glycine, cysteine, tryptophan, and phospholipids. In addition, it directly or indirectly serves as a source of one-carbon units for the biosynthesis of various compounds. Regulation of the pathway is mainly accomplished by feedback inhibition of the enzyme that catalyzes the first committed step, D-3-phosphoglycerate dehydrogenase. The second enzyme in the pathway, Phosphoserine aminotransferase, requires pyridoxal 5'-phosphate (PLP) as a cofactor and is also required for the biosynthesis of PLP itself. Thus the supply of PLP must be adequate. The final enzyme of the pathway, L-3-phosphoserine phosphatase catalyzes the magnesium dependent hydrolysis of phospho-serine to produce serine.
